A KEGG ortholog group

## Pathways
- ABC transporters (map02010)

## Functional classification
- KEGG Orthology (KO) > Brite Hierarchies > Protein families: signaling and cellular processes > Transporters
- Transporters > ABC transporters, prokaryotic type > Saccharide, polyol, and lipid transporters > Xylobiose transporter

This ortholog is xylobiose transport system substrate-binding protein.
KEGG ortholog K17326
Symbol: bxlE

## Cross-references
- COG: COG1653
- TC: 3.A.1.1.21

## References
- Tsujibo H et al. Molecular characterization of a high-affinity xylobiose transporter of Streptomyces thermoviolaceus OPC-520 and its transcriptional regulation. J Bacteriol 186:1029-37 (2004) doi:10.1128/JB.186.4.1029-1037.2004
